EC 2.4.1.123: inositol 3-alpha-galactosyltransferase (BRENDA) (part 1 of 2)
Reaction: UDP-alpha-D-galactose + myo-inositol = UDP + O-alpha-D-galactosyl-(1->3)-1D-myo-inositol
Class: Transferases > Glycosyltransferases > Hexosyltransferases
Synonyms: BhGolS1, CjGolS, CsGolS1, galactinol synthase, galactinol synthase1, galactosyltransferase, uridine diphosphogalactose-inositol, GAS, GOLS, GolS1, GS, inositol 1-alpha-galactosyltransferase, More, TsGOLS2, UDP-D-galactose:inositol galactosyltransferase, UDP-galactose:myo-inositol 1-alpha-D-galactosyltransferase, uridine diphosphogalactose-inositol galactosyltransferase, XvGolS
KEGG pathways: Galactose metabolism
MetaCyc pathways: lychnose and isolychnose biosynthesis; stachyose biosynthesis; stellariose and mediose biosynthesis

Protein:
- Arabidopsis thaliana, Ajuga reptans, Spinacia oleracea [Nishizawa 2008, Schneider 2009]
- 3 low phytic mutants; Hordeum vulgare [Karner 2004]
- 7 genotypes; Pisum sativum [Karner 2004]
- cucumber, cv. Chipper; Cucumis sativus [Pharr 1981]
- cv. Suyo; Cucumis sativus [Wakiuchi 2003]
- cv. WL-525HQ, gene MsGolS1; Medicago sativa [Zhuo 2013]
- gene TsGOLS2; Eutrema salsugineum [Sun 2013]
- var. Big Red; Phaseolus vulgaris [Liu 1995]
- var. Black Beauty; Cucurbita pepo [Liu 1995]
- var. desi and kabuli; Cicer arietinum [Gangola 2016]
- wild-type plants and HSF3-overexpressing transgenic plants; Arabidopsis thaliana [Panikulangara 2004]
- A0A0S2I591, A0A0S2I5F8 (A0A0S2I591: i.e. Cicer lens, cv. CDC Redberry; A0A0S2I5F8: i.e. Cicer lens, cv. CDC Redberry); Lens culinaris [Kannan 2016]
- A0A5S6R7K3, Q40710; Oryza sativa Japonica Group [Mukherjee 2019]
- A0MNW8; Xerophyta viscosa [Peters 2007]
- BnaA04g26930D (B6ZBV9) (20 genes, BnGolS1-1 to BnGolS7-2); Brassica napus [Fan 2017]
- CjGolS (B0I373); Coptis japonica [Takanashi 2008]
- corF (B9VV96) (i.e. M. falcata, cv. Hulunbeir, gene MfGolS1); Medicago falcata [Zhuo 2013]
- GolS (Q84V66); Cucumis sativus [Kim 2008]
- GolS1 (A0A0R4WFX4) (9 genes, NtGolS1-1 to NtGolS 2-6); Nicotiana tabacum [Fan 2017]
- GolS1 (B6UYJ2); Dorcoceras hygrometricum [Wang 2009]
- GOLS1 (O22893), GOLS3 (O80518), GOLS2 (Q9FXB2) (GOLS1 (O22893): ecotype Columbia, isoenzyme AtGolS1; GOLS3 (O80518): ecotype Columbia, isoenzyme AtGolS3; GOLS2 (Q9FXB2): ecotype Columbia, isoenzyme AtGolS2); Arabidopsis thaliana [Taji 2002]
- GOLS1 (Q947G8) (GOLS1 (Q947G8): tomato, cv. Moneymaker, full length cDNA of LeGOLS-1; GOLS1 (Q947G8): tomato, cv. Moneymaker, genomic sequence of LeGOLS-1); Solanum lycopersicum [Downie 2003]
- GOLS2 (Q9XGN3), GOLS1 (Q9XGN4) (GOLS2 (Q9XGN3): GolS-2, 2 isoforms: GolS-1 and GolS-2; GOLS1 (Q9XGN4): GolS-1, 2 isoforms: GolS-1 and GolS-2); Ajuga reptans [Sprenger 2000]
- Q40710; Oryza sativa [Wu 2009]

Natural substrates and products:
- galactinol synthase is a key enzyme in the synthesis of raffinose family oligosaccharides that functions as osmoprotectants in plant cells; Arabidopsis thaliana [Nishizawa 2008]
- galactinol synthase is responsible for the first catalytic step in raffinose family oligosaccharide biosynthesis. GolS activity in planta can not be correlated with raffinose family oligosaccharides accumulation; Xerophyta viscosa [Peters 2007]
- UDP-alpha-D-galactose + myo-inositol -> UDP + O-alpha-D-galactosyl-(1->3)-1D-myo-inositol; Cicer arietinum, Brassica napus, Nicotiana tabacum, Lens culinaris, Oryza sativa Japonica Group [Gangola 2016, Fan 2017, Kannan 2016, Mukherjee 2019]
- UDP-D-galactose + myo-inositol -> UDP + alpha-D-galactosyl-(1-3)-1D-myo-inositol (product: i.e. galactinol); Cucumis sativus [Kim 2008]
- UDP-galactose + myo-inositol -> UDP + 1-O-alpha-D-galactosyl-D-myo-inositol; Cucurbita pepo [Liu 1995]
- UDP-galactose + myo-inositol -> UDP + 1-O-alpha-D-galactosyl-D-myo-inositol (catalyzes the first step in the biosynthesis of raffinose family oligosaccharides, raffinose and galactinol are involved in tolerance to drought, high salinity and cold stress and may function as osmoprotectants in drought-stress tolerance, stress inducible enzyme plays a key role in the accumulation of galactinol and raffinose under abiotic stress conditions); Arabidopsis thaliana [Taji 2002]
- UDP-galactose + myo-inositol -> UDP + 1-O-alpha-D-galactosyl-D-myo-inositol (first committed enzyme in biosynthesis of raffinose family oligosaccharides, which play a role in plant stress tolerance); Solanum lycopersicum, Ajuga reptans [Downie 2003, Sprenger 2000]
- UDP-galactose + myo-inositol -> UDP + 1-O-alpha-D-galactosyl-D-myo-inositol (galactinol synthesis, which is the galactosyl donor for the synthesis of raffinose and stachyose, at least 2 isoforms: GolS-1 is mainly involved in the synthesis of storage raffinose family oligosaccharides and GolS-2 in the synthesis of transport raffinose family oligosaccharides, GolS-2 expression is much lower than that of GolS-1, galactinol may be catabolized by the reverse reaction); Ajuga reptans [Sprenger 2000]
- UDP-galactose + myo-inositol -> UDP + 1-O-alpha-D-galactosyl-D-myo-inositol (key enzyme in controlling galactose oligosaccharide biosynthesis, which plays a role in seed desiccation tolerance); Phaseolus vulgaris [Liu 1995]
- UDP-galactose + myo-inositol -> UDP + 1-O-alpha-D-galactosyl-D-myo-inositol (responsible for galactinol synthesis, involved in raffinose and stachyose biosynthesis, cf. EC 2.4.1.67 and EC 2.4.1.82); Cucumis sativus [Pharr 1981]
- UDP-galactose + myo-inositol -> UDP + alpha-D-galactosyl-(1-3)-1D-myo-inositol (product: i.e. galactinol); Spinacia oleracea, Arabidopsis thaliana, Ajuga reptans, Dorcoceras hygrometricum [Schneider 2009, Wang 2009]
- UDP-galactose + myo-inositol -> UDP + O-alpha-D-galactosyl-(1-3)-1D-myo-inositol (key enzyme in biosynthesis of raffinose family oligosaccharides from sucrose, the pathway is regulated by concentration of myo-inositol and sucrose in combination with the enzyme activity, raffinose family oligosaccharides content in different genotypes, overview); Pisum sativum [Karner 2004]
- UDP-galactose + myo-inositol -> UDP + O-alpha-D-galactosyl-(1-3)-1D-myo-inositol (key enzyme in biosynthesis of raffinose family oligosaccharides from sucrose, the pathway is regulated by concentration of myo-inositol and sucrose in combination with the enzyme activity, raffinose family oligosaccharides content in different mutant lines, overview); Hordeum vulgare [Karner 2004]
- UDP-galactose + myo-inositol -> UDP + O-alpha-D-galactosyl-(1-3)-1D-myo-inositol (step in biosynthesis of raffinose from sucrose); Cucumis sativus [Wakiuchi 2003]
- UDP-galactose + myo-inositol -> UDP + O-alpha-D-galactosyl-(1-3)-1D-myo-inositol (step in biosynthesis of raffinose from sucrose, under heat stress the content of raffinose oligosaccharides family members, as raffinose, stachyose, and galactinol, is enhanced); Arabidopsis thaliana [Panikulangara 2004]

Substrates and products:
- UDP-galactose + myo-inositol -> UDP + 1-O-alpha-D-galactosyl-D-myo-inositol (high specific affinity for UDP-Gal and myo-inositol; product: identical with galactinol); Phaseolus vulgaris [Liu 1995]
- UDP-galactose + myo-inositol -> UDP + 1-O-alpha-D-galactosyl-D-myo-inositol (product: identical with galactinol); Cucumis sativus, Cucurbita pepo, Solanum lycopersicum, Arabidopsis thaliana [Pharr 1981, Liu 1995, Downie 2003, Taji 2002]
- UDP-galactose + myo-inositol -> UDP + O-alpha-D-galactosyl-(1-3)-1D-myo-inositol; Hordeum vulgare, Pisum sativum, Arabidopsis thaliana [Karner 2004, Panikulangara 2004]
- UDP-galactose + myo-inositol -> UDP + O-alpha-D-galactosyl-(1-3)-1D-myo-inositol (product: product identification); Cucumis sativus [Wakiuchi 2003]
- UDP-galactose + myo-inositol <=> UDP + 1-O-alpha-D-galactosyl-D-myo-inositol (reaction is probably reversible; product: identical with galactinol); Ajuga reptans [Sprenger 2000]

Metals and ions:
- Mn2+; Hordeum vulgare, Pisum sativum [Karner 2004]
- Mn2+ (absolute requirement); Phaseolus vulgaris [Liu 1995]
- Mn2+ (activates, best at 2 mM); Cucumis sativus [Wakiuchi 2003]
- Mn2+ (concentration influences pH-optimum); Cucumis sativus [Pharr 1981]
- Mn2+ (required, Asp125, Asp127, His263 and Cys265 are involved in Mn2+ binding); Brassica napus [Fan 2017]
- MnCl2 (5 mM are included in assay medium); Dorcoceras hygrometricum [Wang 2009]

Activators (+):
- AtGolS1 and 2 expression are induced by drought and high-salinity stresses and weakly induced by abscisic acid, but not by cold stress; Arabidopsis thaliana [Taji 2002]
- AtGolS3 is induced by cold stress, but not by drought or salt stress or by abscisic acid; Arabidopsis thaliana [Taji 2002]
- cold-inducible GolS-1 and 2 genes; Ajuga reptans [Sprenger 2000]
- enzyme expression is heat-inducible being induced by heat-shock proteins in all vegetative tissues, transcriptionally controlled, overview; Arabidopsis thaliana [Panikulangara 2004]
- osmotic or dehydration stress induces LeGOLS-1 expression, cold induces gene expression only in vegetative tissues; Solanum lycopersicum [Downie 2003]
- dithiothreitol (absolute requirement); Phaseolus vulgaris [Liu 1995]

Inhibitors (-):
- UDP (product inhibition, 70% inhibition at 5 mM); Cucumis sativus [Wakiuchi 2003]

KM:
- 0.4 mM for UDP-galactose; Phaseolus vulgaris [Liu 1995]
- 4.5 mM for myo-inositol; Phaseolus vulgaris [Liu 1995]

Specific activity:
- BhGolS1 activity enhances drought tolerance in transgenic tobacco, a higher survival rate of transgenic plants after rewatering (84.8% for S10-1 tobacco line, 72.6% for S22-5 tobacco line, 61.5% for Rd15-6 tobacco line), compared to wild type (38.4%) is observed; Dorcoceras hygrometricum [Wang 2009]
- enzyme activity in seeds from different genotypes; Pisum sativum [Karner 2004]
- in vivo activity at different temperatures in wild-type and transgenic plants; Arabidopsis thaliana [Panikulangara 2004]
- no enzyme activity is found in chloroplasts; Spinacia oleracea, Arabidopsis thaliana, Ajuga reptans [Schneider 2009]
- 0.00114 µmol/min/mg (protoplast); Spinacia oleracea [Schneider 2009]
- 0.02826 µmol/min/mg (protoplast); Ajuga reptans [Schneider 2009]
- 3.8 µmol/min/mg (purified BhGolS1-GST fusion protein is able to catalyze galactinol synthesis, 50 mM Hepes buffer, pH 7.0, 2 mM dithiothreitol, 5 mM MnCl2 and 0.5-1 mg purified enzyme protein); Dorcoceras hygrometricum [Wang 2009]
- 32.1 µmol/min/mg; Cucurbita pepo [Liu 1995]
- 8.75 µmol/min/mg; Phaseolus vulgaris [Liu 1995]

Function:
- in-silico protein structure prediction of LcGolS1; Lens culinaris [Kannan 2016]
- in-silico protein structure prediction of LcGolS2; Lens culinaris [Kannan 2016]
- three-dimensional structure prediction and homology modeling for BnGolS, overview. in BnGolS1-2, two Asp residues play a key role in the binding of the ligands in UDP-galactose and inositol, the crucial inositol-binding residues are Phe33, Try40, Ile105, Asp125 and Asp127, while the important UDP-galactose binding residues are Phe33, Try40, Ile105, Lys109, Try123, Asp125, Asp127, Try163, Ile165, Gln222, and Lys270. The Lys270 residue involved in UDP-galactose binding is part of the HxxGxxKPW motif. The conserved DxD motif plays a crucial role in the binding of micro-molecules in the galactinol catalytic pocket, whereas the HxxGxxKPW motif generally participates in macro-molecular binding. Docking of ligands onto the modeled BnGolS1-2 protein structure; Brassica napus [Fan 2017]
- three-dimensional structure prediction and homology modeling for NtGolS, overview; Nicotiana tabacum [Fan 2017]
- evolution (phylogenetic relationship among GolS proteins in plants, and evolutionary relationships and biological functions of GolS family in rapeseed (Brassica napus) and tobacco (Nicotiana tabacum), further evolutionary relationships among GolS members in Brassicaceae and Solanaceae species, overview. Evaluation of predicted three-dimensional structures of representative GolS members from Brassica napus and Nicotiana tabacum. Spatio-temporal and hormone response expression patterns of these GolS genes. Comparison of the genes with the genes from Arabidopsis thaliana. Genotyping. Conserved motifs of GolS proteins); Brassica napus, Nicotiana tabacum [Fan 2017]
- metabolism (galactinol synthase (GolS) is a key enzyme in raffinose family oligosaccharide (RFO) biosynthesis); Brassica napus, Nicotiana tabacum [Fan 2017]
- metabolism (the enzyme catalyzes the first step of galactinol biosynthesis, overview. Galactinol and its adducts of the raffinose family oligosaccharides (RFO) series are implicated in carbon storage, transport, maintaining the source-sink relationship, stress amelioration, and signalling); Oryza sativa Japonica Group [Mukherjee 2019]
- metabolism (the enzyme is involved in the biosynthesis of raffinose family oligosaccharides catalyzing the first committed step); Cicer arietinum [Gangola 2016]
- physiological function (enzyme is involved in stress resistance); Spinacia oleracea, Arabidopsis thaliana, Ajuga reptans [Schneider 2009]
- physiological function (first committed step of the raffinose family oligosaccharides biosynthetic pathway); Dorcoceras hygrometricum [Wang 2009]
- physiological function (galactinol synthase (GolS) accumulates in plants exposed to abiotic stresses indicates RFOs function in environmental adaptation); Brassica napus, Nicotiana tabacum [Fan 2017]
- physiological function (galactinol synthase catalyzes formation of galactinol and is the key enzyme in biosynthesis of raffinose family oligosaccharides); Medicago sativa [Zhuo 2013]
- physiological function (galactinol synthase catalyzes formation of galactinol and is the key enzyme in biosynthesis of raffinose family oligosaccharides. Enzyme MfGolS1 plays an important role in cold tolerance of Medicago falcata. Myoinositol may participate in cold-induced transcription of MfGolS1 that confers multiple tolerances to abiotic stresses. During cold acclimation, sugars including sucrose, galactinol, raffinose, and stachyose are accumulated. The enzyme plays an important role in plant tolerance to abiotic stresses); Medicago falcata [Zhuo 2013]
- physiological function (galactinol synthase catalyzes the first committed step in the biosynthesis of raffinose family oligosaccharides and plays a key regulatory role in the carbon partitioning between sucrose and raffinose family oligosaccharides); Oryza sativa [Wu 2009]
- physiological function (galactinol synthase catalyzes the transfer of a galactosyl residue from UDP-galactose to myo-inositol to synthesize galactinol, a precursor for raffinose family oligosaccharides (RFO) biosynthesis. Accumulation of raffinose family oligosaccharides (RFO), galactinol and its precursors during seed development, overview); Lens culinaris [Kannan 2016]
- physiological function (galactinol synthase is a key enzyme in the synthesis of raffinose family oligosaccharides (RFOs), catalyzes the condensation of UDP-galactose with myo-inositol to produce galactinol as the sole donor for the synthesis of RFOs. RFOs have been implicated in mitigating effects of environmental stresses on plants. Overexpression of TsGOLS2 in Arabidopsis thaliana improved the tolerance of transgenic plants to high salinity and osmotic stress); Eutrema salsugineum [Sun 2013]
- physiological function (the enzyme is important for biosynthesis of raffinose family oligosaccharides during seed germination. Germination percentage and enzyme activities of chickpea genotypes desi and kabuli with contrasting raffinose family oligosaccharides concentrations, detailed overview); Cicer arietinum [Gangola 2016]

Expression:
- expression of GolS genes is implicated in abiotic stress, especially drought and salinity, overview. A non-canonical regulation mechanism controlling the splicing and maturation of rice GolS genes is identified in rice photosynthetic tissue. Two isoforms of Oryza sativa GolS (OsGolS) gene, located in chromosomes 3(OsGolS1) and 7(OsGolS2), are interspersed by conserved introns harboring characteristic premature termination codons (PTC). During abiotic stress, the premature and mature transcripts of both isoforms accumulate in a rhythmic manner for very small time-windows interrupted by phases of complete absence. Reporter gene assay using GolS promoters under abiotic stress does not reflect this accumulation profile, suggesting that this regulation occurs post-transcriptionally. Analysis reveals that a combined transcriptional and post transcriptional control exists in rice to regulate GolS expression under stress. Selective degradation of OsGolS pre-mRNAs; Oryza sativa Japonica Group [Mukherjee 2019]
- overexpression of the CsGolS1 gene confers resistance in transgenic tobacco plants against fungal and bacterial pathogens, the CsGolS1-overexpressing transgenic plants demonstrate constitutive resistance against the pathogens Botrytis cinerea and Erwinia carotovora, and they show an increased accumulation in galactinol content, the CsGolS1-overexpressing transgenic plants demonstrate an increased tolerance to drought and high salinity stresses; Cucumis sativus [Kim 2008]
- up-regulated (a WRKY transcription factor participates in dehydration tolerance in Boea hygrometrica by binding to the W-box elements of the galactinol synthase promoter, GolS genes are induced by a variety of stresses in both stress-sensitive and tolerant-plant species, mRNA and protein accumulate in leaves dehydrated for 2-48 h, and disappear after rehydration, BhGolS1 is rapidly induced by abscisic acid at the mRNA level after 0.5 h and at the protein level after 8 h); Dorcoceras hygrometricum [Wang 2009]
- up-regulated (at 3 to 5 days after inoculation with Botrytis cinerea, the CsGolS1 overexpressors show more resistance to the pathogen infection (40 to 63% increase in the survival rate) compared with wild-type plants, expression of a galactinol synthase gene is primed in the leaves of cucumber plants by Pseudomonaschlororaphis O6 root colonization, the transcript of the Cucumis sativus induced systemic resistance gene 3 (CsISR3) clone, encoding a cucumber galactinol synthase is accumulated after a challenge inoculation with Corynespora cassiicola); Cucumis sativus [Kim 2008]
- up-regulated (galactinol synthase (GolS) accumulates in plants exposed to abiotic stresses); Nicotiana tabacum [Fan 2017]
- up-regulated (galactinol synthase (GolS) accumulates in plants exposed to abiotic stresses. Induction by brassinosteroid, salicylic acid, alpha-naphthaleneacetic acid, 6-benzyladenine, abscisic acid, and methyl jasmonate treatments. Six hormone inducible marker genes all show upregulation in response to corresponding hormone treatments, the isozymes are induced by one or more of the hormones, overview); Brassica napus [Fan 2017]
- up-regulated (gene expression of Os07g0687900 encoding galactinol synthase is upregulated by overexpression of the transcription factor 11 (WRKY11) induced by heat pretreatment); Oryza sativa [Wu 2009]
- up-regulated (the enzyme is greatly induced in leaves, but not in stem and petiole, after cold treatment. MfGolS1 can be induced by myo-inositol, which is proposed to participate in cold-induced MfGolS1 expression. MfGolS1 transcript is weakly induced by dehydration and salt stresses, but not responsive to abscisic acid); Medicago falcata [Zhuo 2013]
- up-regulated (the enzyme is slightly and short-time induced by cold treatment with low levels of accumulation of sugars including sucrose, galactinol, raffinose, and stachyose); Medicago sativa [Zhuo 2013]
- up-regulated (the enzyme is upregulated by several abiotic stresses); Eutrema salsugineum [Sun 2013]

Localisation:
- no transmembrane transport and signal peptide sequences are identified in the GolS enzyme sequences; Nicotiana tabacum [Fan 2017]
- no transmembrane transport and signal peptide sequences are identified in the GolS enzyme sequences. All isozymes locate to the cytoplasm, only BnGolS3-2 localizes to mitochondria; Brassica napus [Fan 2017]
- not in lysates of chloroplasts from leaves; Cucumis sativus [Pharr 1981]
- cytoplasm; Brassica napus [Fan 2017]
- cytoplasm (all isozymes locate to the cytoplasm); Nicotiana tabacum [Fan 2017]
- cytosol; Spinacia oleracea, Arabidopsis thaliana, Ajuga reptans [Schneider 2009]
- mitochondrion (isozyme BnGolS3-2); Brassica napus [Fan 2017]
- protoplast; Spinacia oleracea, Arabidopsis thaliana, Ajuga reptans [Schneider 2009]

Source tissue:
- enzyme activity of GS correlates with GolS transcript accumulation and galactinol accumulation; Lens culinaris [Kannan 2016]
- enzyme expression is heat-inducible being induced by heat-shock proteins in all vegetative tissues; Arabidopsis thaliana [Panikulangara 2004]
- gene MfGolS1 transcript is not detected in untreated vegetative tissues, but greatly induced in leaves and slightly in lateral roots, but not in axial roots, stem and petioles, after cold treatment; Medicago falcata [Zhuo 2013]
- plant-wide developmental and tissue-specific profile of isozymes OsGolS1 and OsGolS2 functional expression, overview. In 3-month-old plants, mature OsGolS1 is found in late panicle, shoot, and also in root tissue with a precursor; Oryza sativa Japonica Group [Mukherjee 2019]
- plant-wide developmental and tissue-specific profile of isozymes OsGolS1 and OsGolS2 functional expression, overview. OsGolS2 pre-mRNA is expressed in all light-grown tissue, ranging from 25fold in leaf sheath to twofold in the root compared to actin. The etiolated plants also show high accumulation of pre-mRNA in roots. In one-month-old plants mature OsGolS1 is found only in leaf sheath, OsGolS2 shows both mature and pre-mRNA in sheath. OsGolS2 is not found in 3-month-old plants; Oryza sativa Japonica Group [Mukherjee 2019]
- tissue-specific and hormone-induced expression patterns of BnGolS. BnGolS6 and BnGolS7 members are not expressed in most tissues and were only weakly expressed in specific tissues during a specific development stage; Brassica napus [Fan 2017]
- tissue-specific and hormone-induced expression patterns of NtGolS. NtGolS2-2, NtGolS2-3 and all of the NtGolS1 members display constitutive expression in all tissues tested. NtGolS1-1 and NtGolS1-2 are highly expressed in stems and dry capsules, while NtGolS1-3 is highly expressed in mature flowers and senescent flowers. NtGolS2-2, NtGolS2-3, NtGolS2-4 and NtGolS2-6 display high expression in dry capsules, while NtGolS2-1 and NtGolS2-5 have no detectable expression; Nicotiana tabacum [Fan 2017]
- cotyledon (highest activity among all of the components of seed, much poorer source than Cucurbita pepo mature leaves); Phaseolus vulgaris [Liu 1995]
- endosperm (LeGOLS-1 mRNA is present in endosperm caps); Solanum lycopersicum [Downie 2003]
- flower (mature and senescent); Nicotiana tabacum [Fan 2017]
- fruit capsule (dry capsules); Nicotiana tabacum [Fan 2017]
- hypocotyl (BnGolS1 members); Brassica napus [Fan 2017]
- leaf; Cucumis sativus, Arabidopsis thaliana, Xerophyta viscosa, Oryza sativa, Spinacia oleracea, Ajuga reptans, Dorcoceras hygrometricum, Medicago sativa, Medicago falcata [Wakiuchi 2003, Panikulangara 2004, Peters 2007, Wu 2009, Schneider 2009, Wang 2009, Zhuo 2013]
- leaf (7th node from the growing tip, from fruiting plants); Cucumis sativus [Pharr 1981]
- leaf (in 15 DAG seedlings, mature full-length OsGolS1 is expressed only in leaf sheath of etiolated plants. In contrast, the q-PCR indicative of pre-mRNA accumulation relative to actin (housekeeping gene) expression shows a strikingly different profile. The pre-mRNA of OsGolS1 is accumulated in the leaf tissue of etiolated plants at a high level, about fourfold to the accumulation of actin. In one-month-old plants, mature OsGolS1 is found only in leaf sheath); Oryza sativa Japonica Group [Mukherjee 2019]
- leaf (in leaves of Arabidopsis thaliana plants overexpressing heat shock transcription factor A2, the transcription of GolS1, -2, and -4 and raffinose synthase 2 (RS2) is highly induced. In leaves of the wild-type plants, treatment with 50 mM methylviologen increases the transcript levels of GolS1, -2, -3, -4, and -8 and the total activities of GolS isoenzymes); Arabidopsis thaliana [Nishizawa 2008]
- leaf (in one-month-old plants mature OsGolS1 is found only in leaf sheath, OsGolS2 shows both mature and pre-mRNA in sheath. OsGolS2 pre-mRNA is expressed 25fold in leaf sheath); Oryza sativa Japonica Group [Mukherjee 2019]
- leaf (mature leaves, much richer source than Phaseolus vulgaris cotyledons); Cucurbita pepo [Liu 1995]
- leaf (mature, high expression of BnGolS3 members); Brassica napus [Fan 2017]
- leaf (source and sink leaves, GolS-1 is source leaf-specific, equally weak expression of GolS-2 in all leaf types); Ajuga reptans [Sprenger 2000]
- mesophyll; Spinacia oleracea, Arabidopsis thaliana, Ajuga reptans [Schneider 2009]
- mesophyll (GolS-1 is primarily expressed in the mesophyll, the site of raffinose family oligosaccharides storage); Ajuga reptans [Sprenger 2000]
- panicle; Oryza sativa Japonica Group [Mukherjee 2019]
- pericarp (strong expression of BnGolS2 and BnGolS3 members 40 days after flowering); Brassica napus [Fan 2017]
- phloem (GolS-2 is primarily expressed in the phloem-associated intermediary cells known for their role in raffinose family oligosaccharides phloem loading); Ajuga reptans [Sprenger 2000]
- radicle (LeGOLS-1 mRNA is most abundant in radicle tips); Solanum lycopersicum [Downie 2003]
- root; Oryza sativa Japonica Group [Mukherjee 2019]
- root (BnGolS4-1); Brassica napus [Fan 2017]
- root (lateral); Medicago falcata [Zhuo 2013]
- seed; Solanum lycopersicum, Hordeum vulgare, Pisum sativum, Cicer arietinum [Downie 2003, Karner 2004, Gangola 2016]
- seed (during lentil seed development, isozyme LcGolS1 transcripts show higher accumulation during 26-32 days after flowering (DAF) corresponding to seed desiccation, while isozyme LcGolS2 shows maximum accumulation at 24 DAF, prior to increase in LcGolS1 transcripts); Lens culinaris [Kannan 2016]
- seed (high expression of BnGolS1-1 and BnGolS1-3 40 days after flowering, BnGolS6-4 is weakly expressed 10 days after flowering, and BnGolS7-2 is weakly expressed 30 and 40 days after flowering); Brassica napus [Fan 2017]
- seed (high level of AtGolS1 and 2 expression in mature seeds, but very low of AtGolS3); Arabidopsis thaliana [Taji 2002]
- seedling; Dorcoceras hygrometricum, Brassica napus, Nicotiana tabacum, Oryza sativa Japonica Group [Wang 2009, Fan 2017, Mukherjee 2019]
- shoot; Oryza sativa Japonica Group [Mukherjee 2019]
- silique (strong expression of BnGolS2 and BnGolS3 members 40 days after flowering); Brassica napus [Fan 2017]
- spikelet; Oryza sativa Japonica Group [Mukherjee 2019]
- stem; Nicotiana tabacum [Fan 2017]

References:
[Pharr 1981] Pharr, D.M.; Sox, H.N.; Locy, R.D.; Huber, S.C. Partial characterization of the galactinol forming enzyme from leaves of Cucumis sativus L. (1981), Plant Sci. Lett., 23, 25-33.
[Liu 1995] Liu, J.J.; Odegard, W.; de Lumen, B.O. Galactinol synthase from kidney bean cotyledon and zucchini leaf. Purification and N-terminal sequences (1995), Plant Physiol., 109, 505-511.
[Downie 2003] Downie, B.; Gurusinghe, S.; Dahal, P.; Thacker, R.R.; Snyder, J.C.; Nonogaki, H.; Yim, K.; Fukanaga, K.; Alvarado, V.; Bradford, K.J. Expression of a galactinol synthase gene in tomato seeds is up-regulated before maturation desiccation and again after imbibition whenever radicle protrusion is prevented (2003), Plant Physiol., 131, 1347-1359.
[Taji 2002] Taji, T.; Ohsumi, C.; Luchi, S.; Seki, M.; Kasuga, M.; Kobayashi, M.; Yamaguchi-Shinozaki, K.; Shinozaki, K. Important roles of drought- and cold-inducible genes for galactinol synthase in stress tolerance in Arabidopsis thaliana (2002), Plant J., 29, 417-426.
[Sprenger 2000] Sprenger, N.; Keller, F. Allocation of raffinose family oligosaccharides to transport and storage pools in Ajuga reptans: the roles of two distinct galactinol synthases (2000), Plant J., 21, 249-258.
[Wakiuchi 2003] Wakiuchi, N.; Shiomi, R.; Tamaki, H. Production of galactinol from sucrose by plant enzymes (2003), Biosci. Biotechnol. Biochem., 67, 1465-1471.
[Karner 2004] Karner, U.; Peterbauer, T.; Raboy, V.; Jones, D.A.; Hedley, C.L.; Richter, A. myo-Inositol and sucrose concentrations affect the accumulation of raffinose family oligosaccharides in seeds (2004), J. Exp. Bot., 55, 1981-1987.
[Panikulangara 2004] Panikulangara, T.J.; Eggers-Schumacher, G.; Wunderlich, M.; Stransky, H.; Schoffl, F. Galactinol synthase1. A novel heat shock factor target gene responsible for heat-induced synthesis of raffinose family oligosaccharides in Arabidopsis (2004), Plant Physiol., 136, 3148-3158.
[Takanashi 2008] Takanashi, K.; Shitan, N.; Sugiyama, A.; Kamimoto, Y.; Hamamoto, M.; Iwaki, T.; Takegawa, K.; Yazaki, K. Galactinol synthase gene of Coptis japonica is involved in berberine tolerance (2008), Biosci. Biotechnol. Biochem., 72, 398-405.
[Peters 2007] Peters, S.; Mundree, S.G.; Thomson, J.A.; Farrant, J.M.; Keller, F. Protection mechanisms in the resurrection plant Xerophyta viscosa (Baker): both sucrose and raffinose family oligosaccharides (RFOs) accumulate in leaves in response to water deficit (2007), J. Exp. Bot., 58, 1947-1956.
[Nishizawa 2008] Nishizawa, A.; Yabuta, Y.; Shigeoka, S. Galactinol and raffinose constitute a novel function to protect plants from oxidative damage (2008), Plant Physiol., 147, 1251-1263.
[Kim 2008] Kim, M.S.; Cho, S.M.; Kang, E.Y.; Im, Y.J.; Hwangbo, H.; Kim, Y.C.; Ryu, C.M.; Yang, K.Y.; Chung, G.C.; Cho, B.H. Galactinol is a signaling component of the induced systemic resistance caused by Pseudomonas chlororaphis O6 root colonization (2008), Mol. Plant Microbe Interact., 21, 1643-1653.
[Wu 2009] Wu, X.; Kishitani, S.; Ito, Y.; Toriyama, K. Accumulation of raffinose in rice seedlings overexpressing OsWRKY11 in relation to desiccation tolerance (2009), Plant Biotechnol., 26, 431-434.
[Schneider 2009] Schneider, T.; Keller, F. Raffinose in chloroplasts is synthesized in the cytosol and transported across the chloroplast envelope (2009), Plant Cell Physiol., 50, 2174-2182.
[Wang 2009] Wang, Z.; Zhu, Y.; Wang, L.; Liu, X.; Liu, Y.; Phillips, J.; Deng, X. A WRKY transcription factor participates in dehydration tolerance in Boea hygrometrica by binding to the W-box elements of the galactinol synthase (BhGolS1) promoter (2009), Planta, 230, 1155-1166.
[Zhuo 2013] Zhuo, C.; Wang, T.; Lu, S.; Zhao, Y.; Li, X.; Guo, Z. A cold responsive galactinol synthase gene from Medicago falcata (MfGolS1) is induced by myo-inositol and confers multiple tolerances to abiotic stresses (2013), Physiol. Plant., 149, 67-78.
[Gangola 2016] Gangola, M.P.; Jaiswal, S.; Kannan, U.; Gaur, P.M.; Baga, M.; Chibbar, R.N. Galactinol synthase enzyme activity influences raffinose family oligosaccharides (RFO) accumulation in developing chickpea (Cicer arietinum L.) seeds (2016), Phytochemistry, 125, 88-98.
[Sun 2013] Sun, Z.; Qi, X.; Wang, Z.; Li, P.; Wu, C.; Zhang, H.; Zhao, Y. Overexpression of TsGOLS2, a galactinol synthase, in Arabidopsis thaliana enhances tolerance to high salinity and osmotic stresses (2013), Plant Physiol. Biochem., 69, 82-89.
[Fan 2017] Fan, Y.; Yu, M.; Liu, M.; Zhang, R.; Sun, W.; Qian, M.; Duan, H.; Chang, W.; Ma, J.; Qu, C.; Zhang, K.; Lei, B.; Lu, K. Genome-wide identification, evolutionary and expression analyses of the galactinol synthase gene family in rapeseed and tobacco (2017), Int. J. Mol. Sci., 18, 2768 .
[Kannan 2016] Kannan, U.; Sharma, R.; Khedikar, Y.; Gangola, M.P.; Ganeshan, S.; Baga, M.; Chibbar, R.N. Differential expression of two galactinol synthase isoforms LcGolS1 and LcGolS2 in developing lentil (Lens culinaris Medik. cv CDC Redberry) seeds (2016), Plant Physiol. Biochem., 108, 422-433 .
[Mukherjee 2019] Mukherjee, S.; Sengupta, S.; Mukherjee, A.; Basak, P.; Majumder, A.L. Abiotic stress regulates expression of galactinol synthase genes post-transcriptionally through intron retention in rice (2019), Planta, 249, 891-912 .